EC 1.11.2.1: unspecific peroxygenase (BRENDA) (part 5 of 6)
Reaction: RH + H2O2 = ROH + H2O

Function:
- malfunction (the F310A/A320Q mutant catalyzes styrene epoxidation via the peroxide shunt pathway more efficiently than wild-type P450st in neutral solutions); Sulfurisphaera tokodaii [Hayakawa 2014b]
- metabolism (styrene epoxidation via the peroxide shunt pathway); Sulfurisphaera tokodaii [Hayakawa 2014b]
- physiological function (APO-catalyzed reactions resemble the benzylic hydroxylations catalyzed by P450s via their H2O2-dependent peroxide shunt mechanism); Cyclocybe aegerita [Kinne 2010]
- physiological function (cytochrome P450 from the thermoacidophilic crenarchaeon Sulfolobus tokodaii strain 7 (P450st) is a thermophilic cytochrome P450 that shows high tolerance of harsh conditions and is capable of catalyzing some peroxygenase reactions. Both hydrogen peroxide-driven ethylbenzene hydroxylation and styrene epoxidation by wild-type P450st are found to be activated in weak acidic and weak basic solutions); Sulfurisphaera tokodaii [Hayakawa 2014b]
- physiological function (extracellular peroxygenase are involved in the oxidation of heterocycles under natural conditions); Cyclocybe aegerita, Coprinellus radians [Aranda 2009]

Expression:
- up-regulated (Agrocybe aegerita produces relatively high and stable peroxidase levels in complex liquid media based on soybeans); Cyclocybe aegerita [Hofrichter 2006]
- up-regulated (enzyme production can be specifically triggered in media containing soybean flour); Cyclocybe aegerita [Pecyna 2009]
- up-regulated (highest enzyme levels are detected in the presence of soybean meal (60 g/l)); Cyclocybe aegerita [Ullrich 2004]

Localisation:
- extracellular; Coprinellus radians, Cyclocybe aegerita, Marasmius rotula, Candolleomyces aberdarensis, Chaetomium globosum, Coprinopsis verticillata, Marasmius wettsteinii, Coprinopsis cinerea, Humicola insolens, Daldinia caldariorum [Anh 2007, Aranda 2009, Ullrich 2009, Ullrich 2005, Ullrich 2008, Kinne 2009, Kinne 2008, Peter 2013, Molina-Espeja 2016, Hofrichter 2014, Carro 2015, de Santos 2021, Kinner 2021, Babot 2020]

Source tissue:
- culture medium (high expression in carbon- and nitrogen-rich media); Marasmius rotula [Groebe 2011]

Post-translational modification:
- glycoprotein; Cyclocybe aegerita, Chaetomium globosum, Coprinellus radians, Marasmius rotula, Hypoxylon sp. EC38 [Hofrichter 2006, Ullrich 2009, Molina-Espeja 2014, Poraj-Kobielska 2015, Kiebist 2017, Hofrichter 2014, Molina-Espeja 2015, Rotilio 2021, Jacob 2021]
- glycoprotein (highly glycosylated peroxygenase); Cyclocybe aegerita [Piontek 2010]
- glycoprotein (molecular mass after deglycosylation: 27000 Da); Marasmius rotula [Groebe 2011]
- glycoprotein (the deglycosylated protein has a molecular mass of 27000 Da, indicating a high carbohydrate content of 37% of the mature protein); Coprinellus radians [Anh 2007]
- glycoprotein (there are six potential N-glycosylation sites, the possible N-glycosylation site at the amino acid position 11 is high-mannose N-glycosylated, no indication for the presence of an O-glycosylation site is found); Cyclocybe aegerita [Pecyna 2009]
- glycoprotein 9% glycosylation degree; Candolleomyces aberdarensis [de Santos 2021]
- glycoprotein mutant S61A/L79I/A252L of isoform UPO-I has 14% glycosylation degree; Candolleomyces aberdarensis [de Santos 2021]

Variants:
- A161L (the mutant substantially diminishes the 4- and 3-octanol formation from octane while preserving the 2-octanol regioisomer formation as compared to the wild type enzyme); Thermothelomyces thermophilus [Knorrscheidt 2021b]
- F12Y/A14V/R15G/A21D/V57A/L67F/V75I/I248V/F311L (the mutant enzyme exhibits enhanced activity, secretion and stability compared to the wild type enzyme); Cyclocybe aegerita [Mate 2017]
- F12Y/A14V/R15G/A21D/V57A/L67F/V75I/I248V/F311L (the variant carries nine mutations that enhance its activity in the presence of 30% acetonitrile (v/v) up to 23fold over parental type. The mutant is also active and stable in aqueous acetone, methanol and dimethyl sulfoxide mixtures); Cyclocybe aegerita [Martin-Diaz 2021]
- F12Y/A14V/R15GA21D/V57A/L67F/V75I/I248V/F311L (this mutant retains strong activity and stability, particularly in terms of temperature and the presence of co-solvents, compared to the wild type enzyme); Cyclocybe aegerita [Molina-Espeja 2016]
- F154V (the mutant demonstrates 1.8fold improved turnover numbers for formation of the 4-octanol regioisomer relative to the wild type enzyme. Also, a 1.5 and 4fold decreased formation of 3- and 2-octanol, respectively, are observed); Thermothelomyces thermophilus [Knorrscheidt 2021b]
- F310A/A320Q (site-directed mutagenesis, the mutant exhibits a 30 mV positive shift in redox potential for the FeIII/FeII couple compared with wild-type P450st due to weakening of the electron-donating effect (push effect) of the proximal thiolate in the mutant. This result indicates that the electron density around the heme is decreased, and thus the Lewis acidity of the heme is expected to be increased. Mutant F310A/A320Q maintains higher thermal stability than typical P450s); Sulfurisphaera tokodaii [Hayakawa 2014b]
- F310A/A320Q (specific activity of peroxygenase is significantly increased over a broad pH-range. The pH dependence of the reaction is altered to bell shaped, with maximum activities near pH 5. At pH 5, the mutant is over 15 times more active than wild-type P450st); Sulfurisphaera tokodaii [Hayakawa 2014a]
- F59Q/L60F/S159G (the mutant shows 2.6fold improved conversion efficiency with 5-nitro-1,3-benzodioxole as compared to the wild type enzyme); Thermothelomyces thermophilus [Knorrscheidt 2021a]
- F59Q/L60M/S159G/F154A (the mutant shows 2.7fold improved conversion efficiency with 5-nitro-1,3-benzodioxole as compared to the wild type enzyme); Thermothelomyces thermophilus [Knorrscheidt 2021a]
- F88L (the mutant shows reduced mono-epoxide production compared to the wild type enzyme); Achaetomiella virescens [Gonzalez-Benjumea 2021]
- F88L (the mutation strongly increases the enzyme's catalytic efficiency in oxidizing veratryl alcohol (21fold), benzyl alcohol (11fold), and naphthalene (5fold) compared to the wild type enzyme); Achaetomiella virescens [Linde 2020]
- G241D/R257K (the mutant displays a 2fold improvement in peroxygenase activity and half the peroxidative activity of the wild type enzyme); Cyclocybe aegerita [Molina-Espeja 2016]
- L60A (the mutation almost abolishes the octane transformation but keeps a significant cyclohexene oxide formation compared to the wild type enzyme); Thermothelomyces thermophilus [Knorrscheidt 2021b]
- L60F (the mutant shows 2.7fold improved conversion efficiency with 5-nitro-1,3-benzodioxole as compared to the wild type enzyme); Thermothelomyces thermophilus [Knorrscheidt 2021a]
- L60F/F154I (the mutant shows 1.2fold improved conversion efficiency with 5-nitro-1,3-benzodioxole as compared to the wild type enzyme); Thermothelomyces thermophilus [Knorrscheidt 2021a]
- L60F/F154V (the mutant shows 1.2fold improved conversion efficiency with 5-nitro-1,3-benzodioxole as compared to the wild type enzyme); Thermothelomyces thermophilus [Knorrscheidt 2021a]
- L60F/S159G/A161F (the mutant shows 2.9fold improved conversion efficiency with 5-nitro-1,3-benzodioxole as compared to the wild type enzyme); Thermothelomyces thermophilus [Knorrscheidt 2021a]
- L60M (the mutant shows 1.2fold improved conversion efficiency with 5-nitro-1,3-benzodioxole as compared to the wild type enzyme); Thermothelomyces thermophilus [Knorrscheidt 2021a]
- L60Q (the mutant shows 1.3fold improved conversion efficiency with 5-nitro-1,3-benzodioxole as compared to the wild type enzyme); Thermothelomyces thermophilus [Knorrscheidt 2021a]
- S226G (the mutant shows increased thermal stability compared to the wild type enzyme); Cyclocybe aegerita [Mate 2017]
- T120V/S226G/T320N (the mutant shows reduced activity compared to the wild type enzyme); Cyclocybe aegerita [Mate 2017]
- T120V/S226G/T320R (the mutant shows reduced activity compared to the wild type enzyme); Cyclocybe aegerita [Mate 2017]
- T158F (the mutant shows increased mono-epoxide production compared to the wild type enzyme); Achaetomiella virescens [Gonzalez-Benjumea 2021]
- T158F (the variant improves the oxidation only of benzyl alcohol but decreases the oxidation of veratryl alcohol and naphthalene compared with the wild type enzyme); Achaetomiella virescens [Linde 2020]

Subunits:
- x * 29200, calculated from amino acid sequence; Chaetomium globosum [Kiebist 2017]
- x * 32000, SDS-PAGE; Marasmius rotula [Groebe 2011, Aranda 2018a, Aranda 2019]
- x * 35942, calculated from amino acid sequence; Cyclocybe aegerita [Molina-Espeja 2014]
- x * 36000, SDS-PAGE; Chaetomium globosum [Kiebist 2017]
- x * 40000, SDS-PAGE; Galerina marginata [Lan 2021]
- x * 44000, SDS-PAGE; Cyclocybe aegerita, Coprinopsis cinerea [Carro 2015, Aranda 2018a, Aranda 2019]
- x * 46000, SDS-PAGE; Cyclocybe aegerita [Molina-Espeja 2014, Aranda 2018a, Aranda 2019]
- x * 52000, SDS-PAGE; Cyclocybe aegerita [Molina-Espeja 2016, Molina-Espeja 2015]
- x * 55000, SDS-PAGE; Hypoxylon sp. EC38, Cyclocybe aegerita [Rotilio 2021, Jacob 2021]
- homodimer (2 * 24000, SDS-PAGE); Achaetomiella virescens [Linde 2020]
- homodimer (2 * 27000, SDS-PAGE); Daldinia caldariorum [Linde 2020]
- homodimer (2 * 29609, calculated from amino acid sequence); Daldinia caldariorum [Linde 2020]
- homodimer (2 * 29616, calculated from amino acid sequence); Achaetomiella virescens [Linde 2020]
- homodimer (2 * 32000, SDS-PAGE); Marasmius rotula [Ullrich 2018]
- homodimer (2 * 32500, SDS-PAGE); Marasmius wettsteinii [Ullrich 2018]
- homodimer (2 * 46000, SDS-PAGE); Cyclocybe aegerita [Ullrich 2018]
- x * 36500, calculated from amino acid sequence; Candolleomyces aberdarensis [de Santos 2021]
- x * 37700, calculated from amino acid sequence; Candolleomyces aberdarensis [de Santos 2021]
- x * 41247, MALDI-TOF mass spectrometry; Candolleomyces aberdarensis [de Santos 2021]
- x * 42491, MALDI-TOF mass spectrometry; Candolleomyces aberdarensis [de Santos 2021]
- x * 45000, SDS-PAGE; Candolleomyces aberdarensis [de Santos 2021]
- x * 47000, SDS-PAGE; Candolleomyces aberdarensis [de Santos 2021]

Molecular weight:
- 32000 Da (x * 32000, SDS-PAGE); Marasmius rotula [Groebe 2011]
- 35900 Da (mature protein without glycosylation, calculated from amino acid sequence); Cyclocybe aegerita [Pecyna 2009]
- 37000 Da (deglycosylated protein, SDS-PAGE); Cyclocybe aegerita [Pecyna 2009]
- 43000 Da (enzyme fractions P II and P III, SDS-PAGE); Coprinellus radians [Anh 2007]
- 44000 Da; Cyclocybe aegerita [Kinne 2009]
- 45000 Da (SDS-PAGE); Cyclocybe aegerita [Piontek 2010]
- 45000 Da (enzyme fraction P I, SDS-PAGE); Coprinellus radians [Anh 2007]
- 46000 Da (SDS-PAGE); Cyclocybe aegerita [Ullrich 2009]
- 46000 Da (gel filtration); Cyclocybe aegerita [Hofrichter 2006]
- 46000 Da (isozymes P I and P II, SDS-PAGE); Cyclocybe aegerita [Ullrich 2004]
- 46000 Da (main enzyme fraction P II, isoelectric focusing); Cyclocybe aegerita [Ullrich 2005]
- 52000 Da (gel filtration); Achaetomiella virescens [Linde 2020]
- 55000 Da (gel filtration); Daldinia caldariorum [Linde 2020]
- 58 Da (gel filtration); Marasmius rotula [Ullrich 2018]
- 62 Da (gel filtration); Marasmius wettsteinii [Ullrich 2018]

pH optimum:
- 10 (second optimum); Sulfurisphaera tokodaii [Hayakawa 2014b]
- 4 (pH 4.0 is optimal for the conversions of 2,2'-azinobis(3-ethylbenzthiazoline-6-sulfonic acid) and 3,4-dimethoxybenzyl alcohol); Hypoxylon sp. EC38 [Rotilio 2021]
- 4.4 (optimum pH for 2,2'-azinobis(3-ethylbenzthiazoline-6-sulfonic acid)); Cyclocybe aegerita [Molina-Espeja 2014]
- 4.7 (2,2'-azinobis-(3-ethylbenzothiazoline-6-sulfonate) oxidation occurs in a narrow pH range (pH 2.0-6.5), with an acidic maximum around pH 4.7); Cyclocybe aegerita [Ullrich 2004]
- 5 (first optimum); Sulfurisphaera tokodaii [Hayakawa 2014b]
- 5 (pH 5.0 is optimal for the conversion of 2,6-dimethoxyphenol); Hypoxylon sp. EC38 [Rotilio 2021]
- 5 (pH optimum for the oxidation of 2,2-azinobis-(3-ethylbenzothiazoline-6-sulfonate)); Coprinellus radians [Anh 2007]
- 5-6; Marasmius rotula [Groebe 2011]
- 5-8 (activity related to 1-naphthol formation shows a broad pH optimum between 5.0 and 8.0); Cyclocybe aegerita [Kluge 2007]
- 5.5; Marasmius rotula [Karich 2016]
- 5.5 (the enzyme has two pH optima for the oxidation of veratryl alcohol (pH 5.5 and 7.0)); Cyclocybe aegerita [Ullrich 2004]
- 6 (pH optimum for the oxidation of 2,6-dimethoxyphenol); Coprinellus radians [Anh 2007]
- 6.2 (the enzyme has two pH optima for the oxidation of benzyl alcohol (pH 6.2 and 7.2)); Cyclocybe aegerita [Ullrich 2004]
- 6.5 (optimum pH for 5-nitro-1,3-benzodioxole); Cyclocybe aegerita [Molina-Espeja 2014]
- 7; Cyclocybe aegerita, Sulfurisphaera tokodaii, Coprinopsis cinerea [Peng 2010, Ullrich 2008, Karich 2013, Hayakawa 2014a, Karich 2016]
- 7 (for the reaction with methyl 3,4-dimethoxybenzyl ether); Cyclocybe aegerita [Kinne 2009]
- 7 (optimum pH for 2,6-dimethoxyphenol); Cyclocybe aegerita [Molina-Espeja 2014]
- 7 (the enzyme has two pH optima for the oxidation of veratryl alcohol (pH 6.2 and 7.2)); Cyclocybe aegerita [Ullrich 2004]
- 7 (the enzyme is optimally active at neutral pH with indole, 5-nitro-1,3-benzodioxole, and benzyl alcohol); Hypoxylon sp. EC38 [Rotilio 2021]
- 7 (the optimum pH for the oxidation of aryl alcohols is around 7.0); Cyclocybe aegerita [Ullrich 2004]
- 7 (the optimum pH of the major fraction (P II) for the oxidation of aryl alcohols is around 7.0); Coprinellus radians [Anh 2007]
- 7.2 (the enzyme has two pH optima for the oxidation of benzyl alcohol (pH 6.2 and 7.2)); Cyclocybe aegerita [Ullrich 2004]
- 7.5 (pH optimum for the oxidation of veratryl alcohol); Coprinellus radians [Anh 2007]
- 8 (pH optimum for the oxidation of benzyl alcohol); Coprinellus radians [Anh 2007]
- 9; Galerina marginata [Lan 2021]

pH range:
- 2.5-9; Cyclocybe aegerita [Ullrich 2004]
- 2.5-9 (oxidation of veratryl alcohol and benzyl alcohol occurs in a broad pH range between 2.5 and 9.0); Coprinellus radians [Anh 2007]
- 3-12 (activity range, profile overview. Analysis of pH dependencies of wild-type and mutant enzymes); Sulfurisphaera tokodaii [Hayakawa 2014b]
- 4-11; Cyclocybe aegerita [Ullrich 2008]
- 4-7.5 (more than 50% activity between pH 4.0 and 7.5); Coprinopsis cinerea [Karich 2016]
- 4-8 (more than 50% activity between pH 4.0 and 8.0); Marasmius rotula [Karich 2016]
- 4.5-9 (there is substantial activity loss outside the pH range of 4.5-9.0); Chaetomium globosum [Kiebist 2017]
- 5.4-8.4 (for the reaction with methyl 3,4-dimethoxybenzyl ether); Cyclocybe aegerita [Kinne 2009]
- 5.5-7.5 (more than 50% activity between pH 5.5 and 7.5); Cyclocybe aegerita [Karich 2016]
- 6-9 (pH 6.0: about 60% of maximal activity, pH 9.0: about 45% of maximal activity); Sulfurisphaera tokodaii [Hayakawa 2014a]

Temperature optimum:
- 25 °C (assay at); Sulfurisphaera tokodaii [Hayakawa 2014b]
- 35 °C; Galerina marginata [Lan 2021]

pI:
- 3.8 (enzyme fraction P I shows two pI-values at 3.8 and 3.9, isoelectric focusing); Coprinellus radians [Anh 2007]
- 3.9 (enzyme fraction P I shows two pI-values at 3.8 and 3.9, isoelectric focusing); Coprinellus radians [Anh 2007]
- 4 (enzyme fraction P III, isoelectric focusing); Coprinellus radians [Anh 2007]
- 4.2 (enzyme fraction P II, isoelectric focusing); Coprinellus radians [Anh 2007]
- 4.6-5.4 (isozyme P I, isoelectric focusing); Cyclocybe aegerita [Ullrich 2004]
- 4.6-5.4 (there are six isoforms with different isoelectric points between pH 4.6 and 5.4, isoelectric focusing); Cyclocybe aegerita [Hofrichter 2006]
- 4.9-5.6 (isozyme P II, isoelectric focusing); Cyclocybe aegerita [Ullrich 2004]
- 4.9-5.7 (isoelectric focusing); Cyclocybe aegerita [Pecyna 2009]
- 5-5.3 (isoelectric focusing); Marasmius rotula [Aranda 2018a]
- 5-5.3 (three pI-bands between 5.0 and 5.3, major band at 5.3); Marasmius rotula [Groebe 2011]
- 5.2 (the enzyme has two pI-values of 5.6 and 5.2, isoelectric focusing); Cyclocybe aegerita [Piontek 2010]
- 5.2 (the final protein fraction had a molecular mass of 46 kDa but still consists of several incompletely separated proteins with slightly differing isoelectric points (pI 5.2, 5.6, 6.1), probably representing differently glycosylated isoforms); Cyclocybe aegerita [Ullrich 2009]
- 5.3 (main enzyme fraction P II, isoelectric focusing); Cyclocybe aegerita [Ullrich 2005]
- 5.5 (mature protein without glycosylation, calculated from amino acid sequence); Cyclocybe aegerita [Pecyna 2009]
- 5.6 (calculated from amino acid sequence); Chaetomium globosum [Kiebist 2017]
- 5.6 (isoform II, isoelectric focusing); Cyclocybe aegerita [Kinne 2010]
- 5.6 (the enzyme has two pI-values of 5.6 and 5.2, isoelectric focusing); Cyclocybe aegerita [Piontek 2010]
- 5.6 (the final protein fraction had a molecular mass of 46 kDa but still consists of several incompletely separated proteins with slightly differing isoelectric points (pI 5.2, 5.6, 6.1), probably representing differently glycosylated isoforms); Cyclocybe aegerita [Ullrich 2009]
- 6.1 (the final protein fraction had a molecular mass of 46 kDa but still consists of several incompletely separated proteins with slightly differing isoelectric points (pI 5.2, 5.6, 6.1), probably representing differently glycosylated isoforms); Cyclocybe aegerita [Ullrich 2009]
- Candolleomyces aberdarensis calculated from amino acid sequence 5.1 Candolleomyces aberdarensis calculated from amino acid sequence 5.3; Candolleomyces aberdarensis [de Santos 2021]

pH stability:
- 3-9 (substantial oxygenation of naphthalene still occurs at pH 3.0 and pH 9.0 (60 and 70% of the maximum conversion rate, respectively)); Cyclocybe aegerita [Kluge 2007]
- 5-10 (highly stable within); Marasmius rotula [Groebe 2011]

Thermal stability:
- 35-50 °C (at 35°C, there is some activity loss after 60 min but the enzyme remains mostly active even after longer incubations. The enzyme is mostly inactivated after 20-30 minute exposures to temperatures higher than 50°C. Conversely, the enzyme overall activity is minimally affected at 40°C and after 90 min the enzyme mostly loses activity); Hypoxylon sp. EC38 [Rotilio 2021]
- 53 °C (the enzyme shows 50% activity after 1 h at 53°C); Cyclocybe aegerita [Molina-Espeja 2014]

Stability:
- electrostatic immobilization of the negatively charged Agrocybe aegerita peroxygenase to chitosan-covered gold nanoparticles generates an ideal environment for the catalysis of peroxide reduction at a glassy carbon electrode; Cyclocybe aegerita [Peng 2010]

Oxidation stability:
- an H2O2 concentration of 0.7 mM is most suitable regarding enzyme activity and stability; Coprinellus radians [Anh 2007]

Crystal structure:
- hanging drop vapor diffusion method, using ammonium sulfate as the precipitant a total of three suitable crystal forms are obtained at different pH values (PIIpH46 with 2.0 M ammonium sulfate in 100 mM TrisHCl pH 8.5, PIIpH56 with 2.4 M ammonium sulfate in 100 mM sodium citrate pH 5.6, and PIIpH85 with 2.0 M ammonium sulfate in 200 mM sodium acetate pH 4.6); Cyclocybe aegerita [Piontek 2010]
- sitting drop vapor diffusion method; Hypoxylon sp. EC38 [Rotilio 2021]

Cloning:
- expressed in Aspergillus oryzae; Coprinopsis cinerea, Cyclocybe aegerita [Aranda 2018a]
- expressed in Escherichia coli; Achaetomiella virescens, Cyclocybe aegerita [Gonzalez-Benjumea 2021]
- expressed in Escherichia coli C41 cells; Achaetomiella virescens, Daldinia caldariorum [Linde 2020]
- expressed in Magnaporthe oryzae; Cyclocybe aegerita [Jacob 2021]
- expressed in Pichia pastoris; Hypoxylon sp. EC38, Cyclocybe aegerita [Rotilio 2021, Bormann 2021]
- expressed in Pichia pastoris and Saccharomyces cerevisiae; Cyclocybe aegerita [Molina-Espeja 2015]
- expressed in Pichia pastoris strain X-33; Galerina marginata [Lan 2021]
- expressed in Saccharomyces cerevisiae; Cyclocybe aegerita, Thermothelomyces thermophilus [Molina-Espeja 2014, Molina-Espeja 2016, Knorrscheidt 2021a, Knorrscheidt 2021b]
- expressed in Saccharomyces cerevisiae and Pichia pastoris; Coprinopsis cinerea, Chaetomium globosum, Leptoxyphium fumago, Cyclocybe aegerita, Marasmius rotula, Thermothelomyces thermophilus, Galerina marginata [Puellmann 2021]
- expressed in Saccharomyces cerevisiae and Pichia pastoris X-33 cells; Candolleomyces aberdarensis [de Santos 2021]
- expressed in Saccharomyces cerevisiae strain BJ5465; Cyclocybe aegerita [Mate 2017]
- expression in Aspergillus oryzae; Coprinopsis cinerea [Babot 2013]

Purification:
- ammonium sulfate precipitation, Phenyl Sepharose column chromatography, and Q-Source column chromatography; Cyclocybe aegerita [Molina-Espeja 2015]
- ammonium sulfate precipitation, phenyl Sepharose column chromatography, Mono Q column chromatography, and Superdex 75-pg gel filtration; Candolleomyces aberdarensis [de Santos 2021]
- ammonium sulfate precipitation, phenyl Sepharose column chromatography, Mono Q column chromatography, Q Sepharose column chromatography, and Superdex 75-pg gel filtration; Candolleomyces aberdarensis [de Santos 2021]
- CaptoQ column chromatography and His-Trap column chromatography; Hypoxylon sp. EC38 [Rotilio 2021]
- fast protein liquid chromatography; Cyclocybe aegerita [Kluge 2007, Kluge 2009]
- HiPrep DEAE column chromatography; Cyclocybe aegerita [Jacob 2021]
- HiTrap ion-exchange column chromatography and Superdex 75 gel filtration; Achaetomiella virescens, Daldinia caldariorum [Linde 2020]
- HiTrap SP column chromatography and BioSuite Q column chromatography; Cyclocybe aegerita [Mate 2017]
- ion exchange chromatography and gel filtration; Coprinopsis cinerea, Humicola insolens, Chaetomium globosum, Cyclocybe aegerita, Marasmius rotula [Aranda 2019]
- ion exchange column chromatography and gel filtration; Coprinopsis cinerea, Humicola insolens, Chaetomium globosum, Cyclocybe aegerita, Marasmius rotula, Daldinia caldariorum [Babot 2020]
- Mono Q column chromatography, Q-Sepharose column chromatography, and Superdex 75 gel filtration; Chaetomium globosum [Kiebist 2017]
- Q Sepharose column chromatography, SP Sepharose column chromatography, and Mono S column chromatography; Cyclocybe aegerita [Ullrich 2004]
- Q-Sepharose column chromatography, SP Sepharose column chromatography, and Mono-S ion-exchange column chromatography; Cyclocybe aegerita [Aranda 2018a]
- S-Sepharose column chromatography and SP-Sepharose column chromatography; Coprinopsis cinerea [Aranda 2018a]
- SP Sepharose column chromatography, Mono Q column chromatography, and Mono S column chromatography; Cyclocybe aegerita [Piontek 2010]
- ultrafiltration, ion exchange chromatography and gel filtration; Cyclocybe aegerita, Coprinellus radians [Aranda 2010]
- ultrafiltration, Q Sepharose column chromatography, Mono Q column chromatography, and SEC column chromatography; Coprinellus radians [Anh 2007]
- ultrafiltration, SP Sepharose column chromatography, and Mono P column chromatography; Cyclocybe aegerita [Ullrich 2009]

References:
[Hofrichter 2006] Hofrichter, M.; Ullrich, R. Heme-thiolate haloperoxidases: versatile biocatalysts with biotechnological and environmental significance (2006), Appl. Microbiol. Biotechnol., 71, 276-288.
[Piontek 2010] Piontek, K.; Ullrich, R.; Liers, C.; Diederichs, K.; Plattner, D.A.; Hofrichter, M. Crystallization of a 45 kDa peroxygenase/peroxidase from the mushroom Agrocybe aegerita and structure determination by SAD utilizing only the haem iron (2010), Acta Crystallogr. Sect. F, 66, 693-698.
[Ullrich 2004] Ullrich, R.; Nuske, J.; Scheibner, K.; Spantzel, J.; Hofrichter, M. Novel haloperoxidase from the agaric basidiomycete Agrocybe aegerita oxidizes aryl alcohols and aldehydes (2004), Appl. Environ. Microbiol., 70, 4575-4581.
[Anh 2007] Anh, D.H.; Ullrich, R.; Benndorf, D.; Svatos, A.; Muck, A.; Hofrichter, M. The coprophilous mushroom Coprinus radians secretes a haloperoxidase that catalyzes aromatic peroxygenation (2007), Appl. Environ. Microbiol., 73, 5477-5485.
[Kluge 2007] Kluge, M.G.; Ullrich, R.; Scheibner, K.; Hofrichter, M. Spectrophotometric assay for detection of aromatic hydroxylation catalyzed by fungal haloperoxidase-peroxygenase (2007), Appl. Microbiol. Biotechnol., 75, 1473-1478.
[Kluge 2009] Kluge, M.; Ullrich, R.; Dolge, C.; Scheibner, K.; Hofrichter, M. Hydroxylation of naphthalene by aromatic peroxygenase from Agrocybe aegerita proceeds via oxygen transfer from H2O2 and intermediary epoxidation (2009), Appl. Microbiol. Biotechnol., 81, 1071-1076.
[Aranda 2009] Aranda, E.; Kinne, M.; Kluge, M.; Ullrich, R.; Hofrichter, M. Conversion of dibenzothiophene by the mushrooms Agrocybe aegerita and Coprinellus radians and their extracellular peroxygenases (2009), Appl. Microbiol. Biotechnol., 82, 1057-1066.
[Pecyna 2009] Pecyna, M.J.; Ullrich, R.; Bittner, B.; Clemens, A.; Scheibner, K.; Schubert, R.; Hofrichter, M. Molecular characterization of aromatic peroxygenase from Agrocybe aegerita (2009), Appl. Microbiol. Biotechnol., 84, 885-897.
[Kinne 2010] Kinne, M.; Zeisig, C.; Ullrich, R.; Kayser, G.; Hammel, K.E.; Hofrichter, M. Stepwise oxygenations of toluene and 4-nitrotoluene by a fungal peroxygenase (2010), Biochem. Biophys. Res. Commun., 397, 18-21.
[Aranda 2010] Aranda, E.; Ullrich, R.; Hofrichter, M. Conversion of polycyclic aromatic hydrocarbons, methyl naphthalenes and dibenzofuran by two fungal peroxygenases (2010), Biodegradation, 21, 267-281.
[Ullrich 2009] Ullrich, R.; Liers, C.; Schimpke, S.; Hofrichter, M. Purification of homogeneous forms of fungal peroxygenase (2009), Biotechnol. J., 4, 1619-1626.
[Peng 2010] Peng, L.; Wollenberger, U.; Hofrichter, M.; Ullrich, R.; Scheibner, K.; Scheller, F.W. Bioelectrocatalytic properties of Agrocybe aegerita peroxygenase (2010), Electrochim. Acta, 55, 7809-7813.
[Ullrich 2005] Ullrich, R.; Hofrichter, M. The haloperoxidase of the agaric fungus Agrocybe aegerita hydroxylates toluene and naphthalene (2005), FEBS Lett., 579, 6247-6250.
[Ullrich 2008] Ullrich, R.; Dolge, C.; Kluge, M.; Hofrichter, M. Pyridine as novel substrate for regioselective oxygenation with aromatic peroxygenase from Agrocybe aegerita (2008), FEBS Lett., 582, 4100-4106.
[Kinne 2009] Kinne, M.; Poraj-Kobielska, M.; Ralph, S.A.; Ullrich, R.; Hofrichter, M.; Hammel, K.E. Oxidative cleavage of diverse ethers by an extracellular fungal peroxygenase (2009), J. Biol. Chem., 284, 29343-29349.
[Kinne 2008] Kinne, M.; Ullrich, R.; Hammel, K.E.; Scheibner, K.; Hofrichter, M. Regioselective preparation of (R)-2-(4-hydroxyphenoxy)propionic acid with a fungal peroxygenase (2008), Tetrahedron Lett., 49, 5950-5953.
[Groebe 2011] Groebe, G.; Ullrich, R.; Pecyna, M.J.; Kapturska, D.; Friedrich, S.; Hofrichter, M.; Scheibner, K. High-yield production of aromatic peroxygenase by the agaric fungus Marasmius rotula (2011), AMB Express, 1, 31.
[Karich 2013] Karich, A.; Kluge, M.; Ullrich, R.; Hofrichter, M. Benzene oxygenation and oxidation by the peroxygenase of Agrocybe aegerita (2013), AMB Express, 3, 5.
[Babot 2013] Babot, E.D.; del Rio, J.C.; Kalum, L.; Martinez, A.T.; Gutierrez, A. Oxyfunctionalization of aliphatic compounds by a recombinant peroxygenase from Coprinopsis cinerea (2013), Biotechnol. Bioeng., 110, 2323-2332.
[Peter 2013] Peter, S.; Kinne, M.; Ullrich, R.; Kayser, G.; Hofrichter, M. Epoxidation of linear, branched and cyclic alkenes catalyzed by unspecific peroxygenase (2013), Enzyme Microb. Technol., 52, 370-376.
[Hayakawa 2014a] Hayakawa, S.; Matsumura, H.; Nakamura, N.; Yohda, M.; Ohno, H. Identification of the rate-limiting step of the peroxygenase reactions catalyzed by the thermophilic cytochrome P450 from Sulfolobus tokodaii strain 7 (2014), FEBS J., 281, 1409-1416.
[Molina-Espeja 2014] Molina-Espeja, P.; Garcia-Ruiz, E.; Gonzalez-Perez, D.; Ullrich, R.; Hofrichter, M.; Alcalde, M. Directed evolution of unspecific peroxygenase from Agrocybe aegerita (2014), Appl. Environ. Microbiol., 80, 3496-3507 .
[Poraj-Kobielska 2015] Poraj-Kobielska, M.; Peter, S.; Leonhardt, S.; Ullrich, R.; Scheibner, K.; Hofrichter, M. Immobilization of unspecific peroxygenases (EC 1.11.2.1) in PVA/PEG gel and hollow fiber modules (2015), Biochem. Eng. J., 98, 144-150 .
[Molina-Espeja 2016] Molina-Espeja, P.; Canellas, M.; Plou, F.J.; Hofrichter, M.; Lucas, F.; Guallar, V.; Alcalde, M. Synthesis of 1-naphthol by a natural peroxygenase engineered by directed evolution (2016), ChemBioChem, 17, 341-349 .
[Kiebist 2017] Kiebist, J.; Schmidtke, K.U.; Zimmermann, J.; Kellner, H.; Jehmlich, N.; Ullrich, R.; Zaender, D.; Hofrichter, M.; Scheibner, K. A peroxygenase from Chaetomium globosum catalyzes the selective oxygenation of testosterone (2017), ChemBioChem, 18, 563-569 .
[Hofrichter 2014] Hofrichter, M.; Ullrich, R. Oxidations catalyzed by fungal peroxygenases (2014), Curr. Opin. Chem. Biol., 19, 116-125 .
[Molina-Espeja 2015] Molina-Espeja, P.; Ma, S.; Mate, D.M.; Ludwig, R.; Alcalde, M. Tandem-yeast expression system for engineering and producing unspecific peroxygenase (2015), Enzyme Microb. Technol., 73-74, 29-33 .
[Carro 2015] Carro, J.; Ferreira, P.; Rodriguez, L.; Prieto, A.; Serrano, A.; Balcells, B.; Arda, A.; Jimenez-Barbero, J.; Gutierrez, A.; Ullrich, R.; Hofrichter, M.; Martinez, A.T. 5-hydroxymethylfurfural conversion by fungal aryl-alcohol oxidase and unspecific peroxygenase (2015), FEBS J., 282, 3218-3229 .
[Karich 2016] Karich, A.; Scheibner, K.; Ullrich, R.; Hofrichter, M. Exploring the catalase activity of unspecific peroxygenases and the mechanism of peroxide-dependent heme destruction (2016), J. Mol. Catal. B, 134, 238-246 .
[Mate 2017] Mate, D.M.; Palomino, M.A.; Molina-Espeja, P.; Martin-Diaz, J.; Alcalde, M. Modification of the peroxygenative peroxidative activity ratio in the unspecific peroxygenase from Agrocybe aegerita by structure-guided evolution (2017), Protein Eng. Des. Sel., 30, 191-198 .
[Hayakawa 2014b] Hayakawa, S.; Matsumura, H.; Nakamura, N.; Yohda, M.; Ohno, H. Identification of the rate-limiting step of the peroxygenase reactions catalyzed by the thermophilic cytochrome P450 from Sulfolobus tokodaii strain 7 (2014), FEBS J., 281, 1409-1416 .
[Rotilio 2021] Rotilio, L.; Swoboda, A.; Ebner, K.; Rinnofner, C.; Glieder, A.; Kroutil, W.; Mattevi, A. Structural and biochemical studies enlighten the unspecific peroxygenase from Hypoxylon sp. EC38 as an efficient oxidative biocatalyst (2021), ACS Catal., 11, 11511-11525 .
[Knorrscheidt 2021a] Knorrscheidt, A.; Soler, J.; Huenecke, N.; Puellmann, P.; Garcia-Borras, M.; Weissenborn, M.J. Accessing chemo- and regioselective benzylic and aromatic oxidations by protein engineering of an unspecific peroxygenase (2021), ACS Catal., 11, 7327-7338 .
[Gonzalez-Benjumea 2021] Gonzalez-Benjumea, A.; Linde, D.; Carro, J.; Ullrich, R.; Hofrichter, M.; Martinez, A.; Gutierrez, A. Regioselective and stereoselective epoxidation of n-3 and n-6 fatty acids by fungal peroxygenases (2021), Antioxidants (Basel), 10, 1888 .
[Linde 2020] Linde, D.; Olmedo, A.; Gonzalez-Benjumea, A.; Estevez, M.; Renau-Minguez, C.; Carro, J.; Fernandez-Fueyo, E.; Gutierrez, A.; Martinez, A. Two new unspecific peroxygenases from heterologous expression of fungal genes in Escherichia coli (2020), Appl. Environ. Microbiol., 86, e02899-19 .
[de Santos 2021] de Santos, P.; Hoang, M.; Kiebist, J.; Kellner, H.; Ullrich, R.; Scheibner, K.; Hofrichter, M.; Liers, C.; Alcalde, M. Functional expression of two unusual acidic peroxygenases from Candolleomyces aberdarensis in yeasts by adopting evolved secretion mutations (2021), Appl. Environ. Microbiol., 87, 1-14 .
[Martin-Diaz 2021] Martin-Diaz, J.; Molina-Espeja, P.; Hofrichter, M.; Hollmann, F.; Alcalde, M. Directed evolution of unspecific peroxygenase in organic solvents (2021), Biotechnol. Bioeng., 118, 3002-3014 .
[Bormann 2021] Bormann, S.; Hertweck, D.; Schneider, S.; Bloh, J.Z.; Ulber, R.; Spiess, A.C.; Holtmann, D. Modeling and simulation-based design of electroenzymatic batch processes catalyzed by unspecific peroxygenase from A. aegerita (2021), Biotechnol. Bioeng., 118, 7-16 .
[Knorrscheidt 2021b] Knorrscheidt, A.; Soler, J.; Huenecke, N.; Puellmann, P.; Garcia-Borras, M.; Weissenborn, M. Simultaneous screening of multiple substrates with an unspecific peroxygenase enabled modified alkane and alkene oxyfunctionalisations (2021), Catal. Sci. Technol., 11, 6058-6064 .
[Aranda 2018a] Aranda, C.; Ullrich, R.; Kiebist, J.; Scheibner, K.; Del Rio, J.; Hofrichter, M.; Martinez, A.; Gutierrez, A. Selective synthesis of the resveratrol analogue 4,4'-dihydroxy-trans-stilbene and stilbenoids modification by fungal peroxygenases (2018), Catal. Sci. Technol., 8, 2394-2401 .
[Aranda 2019] Aranda, C.; Municoy, M.; Guallar, V.; Kiebist, J.; Scheibner, K.; Ullrich, R.; Del Rio, J.; Hofrichter, M.; Martinez, A.; Gutierrez, A. Selective synthesis of 4-hydroxyisophorone and 4-ketoisophorone by fungal peroxygenases (2019), Catal. Sci. Technol., 9, 1398-1405 .
[Puellmann 2021] Puellmann, P.; Knorrscheidt, A.; Muench, J.; Palme, P.; Hoehenwarter, W.; Marillonnet, S.; Alcalde, M.; Westermann, B.; Weissenborn, M. A modular two yeast species secretion system for the production and preparative application of unspecific peroxygenases (2021), Commun. Biol., 4, 562 .
[Kinner 2021] Kinner, A.; Rosenthal, K.; Luetz, S. Identification and expression of new unspecific peroxygenases - Recent advances, challenges and opportunities (2021), Front. Bioeng. Biotechnol., 9, 705630 .
[Lan 2021] Lan, D.; Nie, X.; Ma, Y.; Wang, Y. Recombinant expression and biochemical characterization of unspecific peroxygenase GmaUPOJ (2021), Huanan Ligong Daxue Xuebao, 49, 22-28 .
[Babot 2020] Babot, E.; Aranda, C.; Del Rio, J.; Ullrich, R.; Kiebist, J.; Scheibner, K.; Hofrichter, M.; Martinez, A.; Gutierrez, A. Selective oxygenation of ionones and damascones by fungal peroxygenases (2020), J. Agric. Food Chem., 68, 5375-5383 .
[Ullrich 2018] Ullrich, R.; Poraj-Kobielska, M.; Scholze, S.; Halbout, C.; Sandvoss, M.; Pecyna, M.J.; Scheibner, K.; Hofrichter, M. Side chain removal from corticosteroids by unspecific peroxygenase (2018), J. Inorg. Biochem., 183, 84-93 .
[Jacob 2021] Jacob, S.; Bormann, S.; Becker, M.; Antelo, L.; Holtmann, D.; Thines, E. Magnaporthe oryzae as an expression host for the production of the unspecific peroxygenase AaeUPO from the basidiomycete Agrocybe aegerita (2021), MicrobiologyOpen, 10, e1229 .